Automatic matches of the figure's words to Homo sapiens gene names (unchecked): SFRP1, SFRP2, SFRP4, FZD4, FZD7, SFRP5, MMP9, MMP2, GSK3B, WNT1, WNT3, NFATC3, CTNNB1, AXIN2, WNT3A, BMP1, BCL2, BAX, RHO, RAC1, CRP, LEF1, CAD

Caption: A brief overview of the molecular mechanisms by which SFRPs regulate cardiovascular disease. The figure shows the potential mechanisms by which how SFRPs modulate cardiovascular diseases including angiogenesis, myocardial injury and coronary artery disease. AT1, arginine ADP-ribosyltransferase 1; AXIN2, axin protein 2; BAX, BCL2 associated X, apoptosis regulator; BCL-2, B cell leukemia/lymphoma 2; Birc1b, NLR family, apoptosis inhibitory protein 2; BMP1, bone morphogenetic protein 1; C-Myc, MYC proto-oncogene, bHLH transcription factor; CRP, C-reactive protein; ECM deposition, Subclass B3 metallo beta lactamase gene family; Fzd4/7, frizzled class receptor 4/7; HDL-C, High-density lipoprotein; HOMA-IR, Homeostasis model assessment-IR; JNK, c-Jun NH2-terminal kinase; Lef1, lymphoid enhancer binding factor 1; MMP2, matrix metalloproteinase 2; NFATc3, nuclear factor of activated T cells, cytoplasmic, calcineurin dependent 3; PKC, protein kinase C; Rac1, Rac family small GTPase 1; ROCK, Rho-associated coiled-coil containing protein kinase; WISP1, WNT1 inducible signaling pathway protein 1; Wnt1, wingless-type MMTV integration site family, member 1.
Paper: Secreted Frizzled Related Proteins in Cardiovascular and Metabolic Diseases. Hua Guan, et al. Front Endocrinol (Lausanne). 2021;12:712217. PMC8417734, F4
Pathway figure: Secreted Frizzled Related Proteins in Cardiovascular and Metabolic Diseases
